MNXR123078: [protein]-serine phosphatase

Reaction: a [protein]-O-phospho-L-serine (MNXM21335) + H2O (WATER) = a [protein]-L-serine (MNXM728742) + phosphate (MNXM9)
Mass and charge balanced.
Compounds:
- a [protein]-O-phospho-L-serine (MNXM21335; metacycM:Protein-Phosphoserines), C3H4NO5P*2, charge -2, SMILES [*]N[C@@H](COP(=O)([O-])[O-])C([*])=O
- H2O (WATER; mnx:WATER), H2O, charge 0, SMILES [H]O[H]
- a [protein]-L-serine (MNXM728742; metacycM:Protein-L-serines), C3H5NO2*2, charge 0, SMILES [*]N[C@@H](CO)C([*])=O
- phosphate (MNXM9; chebi:43474), HO4P, charge -2, SMILES [H]OP(=O)([O-])[O-]
EC numbers: 3.1.3

The same reaction in each source database:
- MetaCyc RXN-9920 ([protein]-serine phosphatase; [protein]-L-serine phosphatase): a [protein]-O-phospho-L-serine + H2O => a [protein]-L-serine + phosphate
